Pathway: protoheme biosynthesis
Organism: Prochlorococcus marinus (strain MIT 9211)

Class: Porphyrin-containing compound metabolism

Sub-pathway: protoheme from protoporphyrin-IX
Step 1 of 1: Ferrochelatase, gene hemH (P9211_05281), UniProt A9BEE9, EC 4.98.1.1
  heme b + 2 H(+) = protoporphyrin IX + Fe(2+) [RHEA:22584]
  Location: Cytoplasm
  Function: Catalyzes the ferrous insertion into protoporphyrin IX.
  Evidence for the pathway: by sequence model
